Organism: Homo sapiens

Regulation collected from pathway and interaction resources:
- Signalling regulators without a cited paper, each acts on [this gene product]: MAPK1 [iPTMnet]
- FOXP3 (Forkhead box protein P3) regulates transcription of [this gene product] [HTRIdb; PMID 20554955]
- Binding partners, no direction known: PNPT1 [HINT, IntAct; PMID 19509288, 33961781]

Intercellular roles and location: intracellular

Target: SUPV3L1
Identifier: Q8IYB8
Protein name: ATP-dependent RNA helicase SUPV3L1, mitochondrial